Organism: Mesocricetus auratus
Source: Phospho.ELM

Substrates and sites (1):
- P04274: Y132 ETLCVIAVDRYIAITSPFKYQ; PMID 8910597

Kinase or kinase group: IGF1R
